citral
Bos taurus, Comparative Toxicogenomics Database, MeSH C007076

Interactions in context:
- [Tretinoin co-treated with citral] results in increased expression of ATP1A1 mRNA (PMID 16606641)
